3,4,4-trihydroxy-2-pentanone-5-phosphate (cpd26512) in ModelSEED biochemistry

formula C5H9O8P, charge -2, mass 230.0; SMILES CC(=O)C(O)C(O)(O)COP(=O)([O-])[O-]; InChIKey RKCAPQYKXONRSI-UHFFFAOYSA-L

Synonyms: 3,4,4-trihydroxy-2-pentanone 5-phosphate; 3,4,4-trihydroxy-2-pentaone 5-phosphate; 3,4,4-trihydroxy-5-phosphooxypentan-2-one; P-TPO

MetaCyc CPD0-2468

Consumed in:
- 3,4,4-trihydroxy-2-pentanone-5-phosphate => H2O + 4-hydroxy-2,3-pentanedione-5-phosphate (rxn26448)
- 3,4,4-trihydroxy-2-pentanone-5-phosphate => H2O + 3-hydroxy-2,4-pentadione-5-phosphate (rxn45804)